Network: Notch-MESP2 signaling
KEGG network element N01481, Homo sapiens
Type: Reference

Definition
(NICD+RBPJ+TBX6) => MESP2 => (RIPPLY2,LFNG,EPHA4)

Steps
Step 1: (NICD+RBPJ+TBX6) (Notch intracellular domain+RBPJ+TBX6) induces expression of MESP2.
Step 2: MESP2 induces expression of (RIPPLY2,LFNG,EPHA4).

Metabolites
* Notch intracellular domain (C22528)

Genes
* RBPJ; recombination signal binding protein for immunoglobulin kappa J region (GeneID 3516)
* TBX6; T-box transcription factor 6 (GeneID 6911)
* MESP2; mesoderm posterior bHLH transcription factor 2 (GeneID 145873)
* RIPPLY2; ripply transcriptional repressor 2 (GeneID 134701)
* LFNG; LFNG O-fucosylpeptide 3-beta-N-acetylglucosaminyltransferase (GeneID 3955)
* EPHA4; EPH receptor A4 (GeneID 2043)

Network maps
* NOTCH signaling (nt06511)

References
* Saga Y. The mechanism of somite formation in mice. Curr Opin Genet Dev 22:331-8 (2012) doi:10.1016/j.gde.2012.05.004
* Nobrega A et al. Altered Cogs of the Clock: Insights into the Embryonic Etiology of Spondylocostal Dysostosis. J Dev Biol 9:5 (2021) doi:10.3390/jdb9010005
